# heat shock 70kDa protein 2
KEGG ortholog K26598
Symbol: HSPA2

Pathways:
  Antigen processing and presentation (map04612)
  Lipid and atherosclerosis (map05417)

Functional classification:
  KEGG Orthology (KO) > Brite Hierarchies > Protein families: genetic information processing > Ribosome biogenesis
  KEGG Orthology (KO) > Brite Hierarchies > Protein families: genetic information processing > Chaperones and folding catalysts
  KEGG Orthology (KO) > Brite Hierarchies > Protein families: genetic information processing > Membrane trafficking
  KEGG Orthology (KO) > Brite Hierarchies > Protein families: genetic information processing > Proteasome
  KEGG Orthology (KO) > Brite Hierarchies > Protein families: genetic information processing > Chromosome and associated proteins
  Ribosome biogenesis > Eukaryotic type > Pre-60S particles > Export and cytoplasmic maturation factors
  Chaperones and folding catalysts > Heat shock proteins > HSP70 / DNAK
  Membrane trafficking > Endocytosis > Clathrin-mediated endocytosis > Other core components
  Membrane trafficking > Autophagy > Chaperone mediated autophagy (CMA) > Chaperones
  Proteasome > Eukaryotic proteasome > Assembling factors > Other assembling factors
  Chromosome and associated proteins > Eukaryotic type > Histone modification proteins > HDAC complexes > SHIP complex

Genes in model organisms:
  Homo sapiens (human): HSPA2
  Mus musculus (house mouse): Hspa2
  Rattus norvegicus (rat): Hspa2

Cross-references:
  GO: 0031072 0140662
  TC: 1.A.33.1

References:
  Bonnycastle LL et al. Cloning, sequencing, and mapping of the human chromosome 14 heat shock protein gene (HSPA2). Genomics 23:85-93 (1994) PMID:7829106
